Pathway: adenosylcobalamin biosynthesis
Organism: Chloroflexus aurantiacus (strain ATCC 29364 / DSM 637 / Y-400-fl)

Class: Cofactor biosynthesis

Member: Cobyric acid synthase, gene cobQ (Chy400_2767), UniProt B9LKN1
  Function: Catalyzes amidations at positions B, D, E, and G on adenosylcobyrinic A,C-diamide. NH(2) groups are provided by glutamine, and one molecule of ATP is hydrogenolyzed for each amidation.
  Evidence for the pathway: by sequence model
